Glutathione and modulation of cell apoptosis
Glutathione and modulation of cell apoptosis. Magdalena L. Circu, et al. Biochim Biophys Acta. ;1823(10):1767-1777. PMC3437743, F2

Major pathways for maintaining intracellular GSH balance include de novo synthesis, regeneration from GSSG, and extracellular GSH uptake. GSH synthesis takes place only in the cytosolic compartments in two ATP-dependent reactions catalyzed by γ-glutamate-cysteine ligase and glutathione synthase. Additionally, epithelial cells can import intact GSH from the extracellular space via specific plasma membrane transporters, such as MRP. Post synthesis, cytosolic GSH is distributed within the mitochondria, nucleus, or endoplasmic reticulum, creating distinct and independently regulated subcellular redox pools. As an antioxidant, intracellular GSH participates in: (a) glutathione-S-transferases-conjugation reactions with electrophiles, (b) glutathione peroxidase-catalyzed reduction of hydroperoxides, and (c) glutaredoxins and glutathione-S-transferase catalyzed reduction of protein-disulfides. Glutathione reductase-catalyzed regeneration of GSH from GSSG occurs at the expense of NADPH, generated from glucose metabolism in the pentose phosphate pathway. In transport epithelium, extracellular GSH is sequentially hydrolyzed by γ-glutamyl transferase and dipeptidase to yield glutamate, cysteine and glycine that are recycled for intracellular GSH synthesis. Known as the γ-glutamyl cycle, this GSH hydrolysis-resynthesis cycle reportedly constitutes a major system for intracellular GSH homeostasis in transport epithelial cells. The degradation of GSH to its constituent amino acids, glutamate, cysteine and glycine occurs only extracellularly in two sequential steps catalyzed by γ-glutamyl transferase and dipeptidase (DP). γ-GT, γ-glutamyl transferase; DP, dipeptidase; GCL, glutamate-cysteine ligase; Grx, glutaredoxin; GSH, glutathione; GSSG, glutathione disulfide; GS, glutathione synthase; Gpx, glutathione peroxidase; GR, glutathione reductase; GST, glutathione-S-transferase; H2O2, hydrogen peroxide; LOOH, lipid hydroperoxides; PPP, pentose phosphate pathway; Pr-SSG, S-glutathiolated protein.
